MNXR178390: RXN0-2481.ce

Reaction: Hydrophilic-Solute-Or-Ion-LT-600Da (MNXM527230) [side 1] = Hydrophilic-Solute-Or-Ion-LT-600Da (MNXM527230) [side 2]
Mass and charge balanced. Transport between compartments.
Compounds:
- Hydrophilic-Solute-Or-Ion-LT-600Da (MNXM527230; seedM:cpd29307)

The same reaction in each source database:
- ModelSEED rxn28616 (RXN0-2481.ce): Hydrophilic-Solute-Or-Ion-LT-600Da [outside] = Hydrophilic-Solute-Or-Ion-LT-600Da [inside]
